On why cancer cells require a great amount of glucose
On why cancer cells require a great amount of glucose. Xuechen Mu, et al. Quant Biol. 2026 Jun;14(2). PMC12806031, F2

Major metabolic pathways from glucose toward production of (1) nucleotides, (2) lactate, (3) TCA cycle, (4) lipids (unsaturated fatty acid, triglyceride, and sphingolipids), (5) ganglioside + sialic acid synthesis, (6) glycosylation, (7) serine, and (8) one‐carbon metabolism, each of which plays important roles throughout cancer’s evolution. TCA, tricarboxylic acid

Text mining of the figure suggests these Homo sapiens genes: HK2, GPI, PFKM, PPAT, UMPS, GNE, GALNT2, DPAGT1, ALDOA, GPAT3, SHMT1, ASAH1, UGCG, PHGDH, PKM, LDHA, GLUD1
